Curated chemical-gene interactions, Comparative Toxicogenomics Database
Organism: Homo sapiens

The compound analog results in increased expression of mRNA:
- CFLAR (PMID 25125499)

The compound analog results in increased expression of protein:
- CFLAR (PMID 25125499)

Interactions in context:
- the compound analog inhibits the reaction [cobaltous chloride results in decreased expression of BIRC3 protein] (PMID 25125499)
- the compound analog inhibits the reaction [cobaltous chloride results in increased activity of CASP3 protein] (PMID 25125499)
- the compound analog inhibits the reaction [cobaltous chloride results in decreased expression of CFLAR mRNA] (PMID 25125499)
- [the compound analog co-treated with cobaltous chloride] results in increased phosphorylation of GSK3B protein (PMID 25125499)
- the compound analog inhibits the reaction [cobaltous chloride results in decreased expression of and results in increased degradation of MCL1 protein] (PMID 25125499)
- the compound analog inhibits the reaction [cobaltous chloride results in increased activity of PARP1 protein] (PMID 25125499)

Effects on cell and tissue processes:
- the compound analog inhibits the reaction [TNF protein results in increased apoptotic process], in Hep G2 Cells (PMID 25125499)
- [bisphenol A affects fatty acid derivative metabolic process] which results in increased abundance of the compound analog, in Plasma (PMID 29627605)
- [mono-(2-ethylhexyl)phthalate affects glycerophospholipid biosynthetic process] which affects the abundance of the compound, in Placenta, Trophoblasts, Cells, Cultured (PMID 30810372)
- [epigallocatechin gallate affects regulation of cellular metabolic process] which results in decreased abundance of the compound, in HT29 Cells (PMID 32512070)

Compound: lysophosphatidylethanolamine (MeSH C008301)
